plata_orig_xml (BioModels MODEL2408040005): AminoAcids AsnAspMetabolism
Organism: an unnamed organism
6 reactions and 8 genes.

1. Asparagine synthase (glutamine-hydrolysing), EC 6.3.5.4
   L_Aspartate + ATP + L_Glutamine + H2O => AMP + L_Asparagine + L_Glutamate + H + Diphosphate  (cytoplasm)
   Genes: PFC0395w

2. Asparaginyl-tRNA synthetase, EC 6.1.1.22
   L_Asparagine + ATP + tRNA_Asn => AMP + Diphosphate + asntrna  (cytoplasm)
   Genes: (PFB0525w) or (PFE0475w)

3. Aspartate transaminase, EC 2.6.1.1
   2_Oxoglutarate + L_Aspartate <=> L_Glutamate + Oxaloacetate  (cytoplasm)
   Genes: PFB0200c

4. Adenylosuccinate synthase, EC 6.3.4.4
   L_Aspartate + GTP + IMP => N6 1 2 Dicarboxyethyl AMP + GDP + 2 H + Phosphate  (cytoplasm)
   Genes: PF13_0287

5. aspartate carbamoyltransferase, EC 2.1.3.2
   L_Aspartate + Carbamoyl_phosphate => N Carbamoyl L aspartate + H + Phosphate  (cytoplasm)
   Genes: MAL13P1_221

6. Aspartyl-tRNA synthetase, EC 6.1.1.12
   L_Aspartate + ATP + tRNA_Asp => AMP + Diphosphate + asptrna  (cytoplasm)
   Genes: (PFA0145c) or (PFE0715w)

Genes: PFC0395w, PF13_0287, MAL13P1_221, PFB0200c, PFB0525w, PFE0475w, PFA0145c, PFE0715w